Pathway figure: N-Methyl-D-Aspartate Receptors (NMDARs) in Epilepsy
Paper: Roles of N-Methyl-D-Aspartate Receptors (NMDARs) in Epilepsy. Shuang Chen, et al. Front Mol Neurosci. 2021;14:797253. PMC8780133, F3
Automatic matches of the figure's words to Homo sapiens gene names (unchecked): CRTC1, TRPC6, BDNF, GSK3B
Automatic matches of the figure's words to Mus musculus gene names (unchecked): Crtc1, Trpc6, ras, Bdnf, Gsk3b

Caption: NMDAR -Ca2+-CREB signaling pathways in neuroprotection. NMDAR activity can activate CREB-dependent gene expression. CREB must be phosphorylated at serine-133 in order to recruit its co-activator CREB binding protein (CBP). Phosphorylation of CREB is mediated by the fast-acting nuclear Ca2+/CaMK pathway and the slower acting, longer lasting Ras-ERK1/2 pathway, both of which are promoted by activation of synaptic NMDARs. (1) Nuclear Ca2+-CaM-CaMKIV/CaMKII-CREB: nuclear Ca2+-dependent CaMKIV/CaMKII phosphorylates CBP at serine-301. (2) ERK1/2-CREB: CBP is also phosphorylated by Ras-MEK-ERK1/2 pathway or CaMKII/PKC/PKA-ERK1/2 pathway. CREB phosphorylated at serine-133 recruits its CBP. In addition, nuclear translocation of TORC activity is a key step in CREB activation. (3) Ca2+-TORC-CREB: synaptic NMDAR-induced Ca2+ signals promote TORC import into the nucleus by CaN-dependent dephosphorylation. TORC acts at least in part by assisting in the recruitment of CBP to CREB. (4) Ca2+-CRTC1-CREB: CRTC1 dephosphorylates at Ser-151 and is recruited from cytoplasm to the nucleus, where it competes with FXR for binding to CREB and drives autophagy gene expression. (5) Ca2+-TRPC6-CREB: Ca2+ influx through TRPC6 activates CREB, an important transcription factor linked to neuronal survival. (6) PI3K-AKT-GSK3β-CREB.
